KIF5A-RAB11B-ZFYVE27 complex
Homo sapiens, CORUM

Protrudin is a membrane protein that regulates polarized vesicular trafficking in neurons (PMID:24668814). It serves as an adaptor molecule that connects KIF5 and its cargoes in vesicular transport during process formation. Protrudin facilitated the interaction of KIF5 with Rab11, VAP-A and -B, Surf4, and RTN3, suggesting that protrudin serves as an adaptor protein and that the protrudin-KIF5 complex contributes to the transport of these proteins in neurons. Protrudin, KIF5, and Rab11b form a membrane-associated complex, consistent with the fact that protrudin has two putative transmembrane domains. Gene name synonyms are KIF5A/SPG10.

Synonyms: RAB11B-SPG10-SPG33 complex; ZFYVE27-KIF5A-RAB11B complex; Protrudin-NKHC1-YPT3 complex
Functions: endoplasmic reticulum; vesicle-mediated transport; endoplasmic reticulum tubular network formation; endoplasmic reticulum tubular network maintenance
Disease: The protrudin gene (ZFYVE27) is mutated in a subset of individuals with hereditary spastic paraplegia (HSP), and protrudin is therefore also referred to as spastic paraplegia 33 (SPG33). It is suggested that protrudin contributes to the regulation of ER morphology and function, and that its deregulation by mutation is a causative defect in HSP (PMID:24668814).Mutations of protrudin or KIF5 are a cause of human hereditary spastic paraplegia (HSP).
Cell line: HeLa cells
Purification: fluorescence technology; imaging technique
Reference: PMID 21976701

Subunits (3):
- ZFYVE27 (zinc finger FYVE-type containing 27): Protrudin
- RAB11B (RAB11B, member RAS oncogene family): Ras-related protein Rab-11B
- KIF5A (kinesin family member 5A): Kinesin heavy chain isoform 5A
